PPP3CB-AS1 (Homo sapiens): relations recorded in Comparative Toxicogenomics Database

PPP3CB-AS1 is affected by sodium arsenite [PMID 34032870].